Coenzyme M-coenzyme B heterodisulfide reduction in Methanopyrus kandleri (strain AV19 / DSM 6324 / JCM 9639 / NBRC 100938)

Class: Cofactor metabolism

Sub-pathway: coenzyme B and coenzyme M from coenzyme M-coenzyme B heterodisulfide
Step 1 of 1: CoB--CoM heterodisulfide reductase iron-sulfur subunit A 1, gene hdrA1 (MK0249), UniProt Q8TYP4, EC 1.8.98.-
  Cofactors: [4Fe-4S] cluster, FAD
  Function: Part of a complex that catalyzes the reversible reduction of CoM-S-S-CoB to the thiol-coenzymes H-S-CoM (coenzyme M) and H-S-CoB (coenzyme B).
  Evidence for the pathway: by similarity
Step 1 of 1: CoB--CoM heterodisulfide reductase iron-sulfur subunit A 2, gene hdrA2 (MK0265), UniProt P96801, EC 1.8.98.-
  Cofactors: [4Fe-4S] cluster, FAD
  Function: Part of a complex that catalyzes the reversible reduction of CoM-S-S-CoB to the thiol-coenzymes H-S-CoM (coenzyme M) and H-S-CoB (coenzyme B).
  Evidence for the pathway: by similarity
Step 1 of 1: CoB--CoM heterodisulfide reductase subunit B, gene hdrB (MK0572), UniProt Q8TXT8, EC 1.8.98.-
  Function: Part of a complex that catalyzes the reversible reduction of CoM-S-S-CoB to the thiol-coenzymes H-S-CoM (coenzyme M) and H-S-CoB (coenzyme B).
  Evidence for the pathway: by similarity
Step 1 of 1: CoB--CoM heterodisulfide reductase iron-sulfur subunit C, gene hdrC (MK0573), UniProt Q8TXT7, EC 1.8.98.-
  Cofactors: [4Fe-4S] cluster
  Function: Part of a complex that catalyzes the reversible reduction of CoM-S-S-CoB to the thiol-coenzymes H-S-CoM (coenzyme M) and H-S-CoB (coenzyme B).
  Evidence for the pathway: by similarity
